Heme O biosynthesis in Rhizobium leguminosarum bv. trifolii (strain WSM2304)

Class: Porphyrin-containing compound metabolism

Sub-pathway: heme O from protoheme
Step 1 of 1: Protoheme IX farnesyltransferase, gene ctaB (Rleg2_0604), UniProt B5ZSV2, EC 2.5.1.141
  heme b + (2E,6E)-farnesyl diphosphate + H2O = Fe(II)-heme o + diphosphate [RHEA:28070]
  Location: Cell inner membrane; Multi-pass membrane protein
  Function: Converts heme B (protoheme IX) to heme O by substitution of the vinyl group on carbon 2 of heme B porphyrin ring with a hydroxyethyl farnesyl side group.
  Evidence for the pathway: by sequence model
